Caption: Schematic overview of a potential I1 and adenosine receptors crosstalk. Reference is made to the signaling cascades of the adenosine A1 and A2A receptor subtypes. Adenosine A2A receptor activation with the nonselective agonist adenosine or the more selective agonist CGS21680 leads to enhanced expression of pERK1/2 via a cAMP-dependent or independent mechanism. I1 activation with its respective agonist, clonidine or rilmenidine, enhances expression of pERK1/2 via a PC-PLC pathway. pERK1/2 activates neuronal nitric oxide synthase (NOS) which causes increased production of NO and decreased sympathetic neuronal activity.
Paper: Brain stem adenosine receptors modulate centrally mediated hypotensive responses in conscious rats: A review. Noha N. Nassar, et al. J Adv Res. 2015 May;6(3):331-340. PMC4522583, Fig. 2
Pathway figure: Schematic overview of a potential I1 and adenosine receptors crosstalk
